Complex: Nsf-Stx1a-NAPB complex
Species: Rattus norvegicus
Database: CORUM
Functions: vesicle fusion; synaptic vesicle transport; synaptic vesicle exocytosis
Cell line: liver
Purification: coimmunoprecipitation
Reference: PMID 1315316

Subunits (3):
- Napb (NSF attachment protein beta): Beta-soluble NSF attachment protein
- Nsf (N-ethylmaleimide sensitive factor, vesicle fusing ATPase): Vesicle-fusing ATPase
- Stx1a (syntaxin 1A): Syntaxin-1A
